MNXR144615: crotonobetainyl-CoA: carnitine CoA transferase

Reaction: (R)-carnitine + crotonobetainyl-CoA = Crotono-betaine + (R)-carnitinyl-CoA
Not balanced or not checked.
Compounds:
- (R)-carnitine (MNXM1105737; chebi:16347), C7H15NO3, charge 0, SMILES C[N+](C)(C)C[C@H](O)CC(=O)[O-]
- crotonobetainyl-CoA (MNXM732837; chebi:60933), C28H44N8O17P3S, charge -3, SMILES CC(C)(COP(=O)([O-])OP(=O)([O-])OC[C@H]1O[C@@H](N2C=NC3=C2N=CN=C3N)[C@H](O)[C@@H]1OP(=O)([O-])[O-])[C@@H](O)C(=O)NCCC(=O)NCCSC(=O)/C=C/C[N+](C)(C)C
- Crotono-betaine (MNXM724515; chebi:3926), C8H16NO, charge 1, SMILES C/C=C/C(=O)C[N+](C)(C)C
- (R)-carnitinyl-CoA (MNXM728470; chebi:60932), C28H46N8O18P3S, charge -3, SMILES CC(C)(COP(=O)([O-])OP(=O)([O-])OC[C@H]1O[C@@H](N2C=NC3=C2N=CN=C3N)[C@H](O)[C@@H]1OP(=O)([O-])[O-])[C@@H](O)C(=O)NCCC(=O)NCCSC(=O)C[C@@H](O)C[N+](C)(C)C

The same reaction in each source database:
- ModelSEED rxn08257 (crotonobetainyl-CoA: carnitine CoA transferase; CRNCBCT): Carnitine + crotonobetainyl-CoA = crotonobetaine + Carnitinyl-CoA
